Pathway: Secondary metabolite biosynthesis
Organism: Armillaria gallica (Bulbous honey fungus) (Armillaria bulbosa)

Class: Secondary metabolite biosynthesis

Member: Cytochrome P450 monooxygenase ARMGADRAFT_1018417, gene ARMGADRAFT_1018417, UniProt A0A2H3CNS9, EC 1.-.-.-
  Cofactors: heme
  Location: Membrane; Single-pass membrane protein
  Function: Cytochrome P450 monooxygenase, part of the gene cluster that mediates the biosynthesis of melleolides, a range of antifungal and phytotoxic polyketide derivatives composed of an orsellinic acid (OA) moiety esterified to various sesquiterpene alcohols (Probable). The first step in melleolides biosynthesis is performed by the delta(6)-protoilludene synthase PRO1 which catalyzes the cyclization of farnesyl diphosphate to protoilludene (PubMed:21148562). The orsellinic acid synthase armB produces OA by condensing acetyl-CoA with 3 malonyl-CoA units in a three-round chain elongation reaction folowed by a C2-C7 ring closure (By similarity). ArmB further catalyzes the trans-esterification of OA to the various sesquiterpene alcohols resulting from the hydroxylation of protoilludene (By similarity). The melleolides cluster also includes 5 cytochrome P450 monooxygenases, 4 NAD(+)-dependent oxidoreductases, one flavin-dependent oxidoreductase, and one O-methyltransferase (By similarity). The cytochrome P450 monooxygenases may be involved in protoilludene hydroxylation to elaborate melleolides with multiple alcohol groups, such as melleolide D, which carries alcohol functionalities at C-4, C-5, C-10, and C-13 (By similarity). The role of the NAD(+)-dependent enzymes remains unknown (By similarity). Numerous melleolides, including arnamial, show 5'-O-methylation of the aromatic moiety which may be catalyzed by the methyltransferase encoded in the cluster (By similarity). The flavin-dependent oxidoreductase might represent the dehydrogenase yielding the aldehyde in position 1 of arnamial and other melleolides (By similarity). Finally, several halogenase localized outside of the cluster, are able to catalyze the transfer of a single chlorine atom to the melleolide backbone, resulting in a 6'-chloromelleolide product (By similarity).
  Evidence for the pathway: curator inference
Member: Cytochrome P450 monooxygenase ARMGADRAFT_1018418, gene ARMGADRAFT_1018418, UniProt A0A2H3CSA7, EC 1.-.-.-
  Cofactors: heme
  Location: Membrane; Single-pass membrane protein
  Function: Cytochrome P450 monooxygenase, part of the gene cluster that mediates the biosynthesis of melleolides, a range of antifungal and phytotoxic polyketide derivatives composed of an orsellinic acid (OA) moiety esterified to various sesquiterpene alcohols (Probable). The first step in melleolides biosynthesis is performed by the delta(6)-protoilludene synthase PRO1 which catalyzes the cyclization of farnesyl diphosphate to protoilludene (PubMed:21148562). The orsellinic acid synthase armB produces OA by condensing acetyl-CoA with 3 malonyl-CoA units in a three-round chain elongation reaction folowed by a C2-C7 ring closure (By similarity). ArmB further catalyzes the trans-esterification of OA to the various sesquiterpene alcohols resulting from the hydroxylation of protoilludene (By similarity). The melleolides cluster also includes 5 cytochrome P450 monooxygenases, 4 NAD(+)-dependent oxidoreductases, one flavin-dependent oxidoreductase, and one O-methyltransferase (By similarity). The cytochrome P450 monooxygenases may be involved in protoilludene hydroxylation to elaborate melleolides with multiple alcohol groups, such as melleolide D, which carries alcohol functionalities at C-4, C-5, C-10, and C-13 (By similarity). The role of the NAD(+)-dependent enzymes remains unknown (By similarity). Numerous melleolides, including arnamial, show 5'-O-methylation of the aromatic moiety which may be catalyzed by the methyltransferase encoded in the cluster (By similarity). The flavin-dependent oxidoreductase might represent the dehydrogenase yielding the aldehyde in position 1 of arnamial and other melleolides (By similarity). Finally, several halogenase localized outside of the cluster, are able to catalyze the transfer of a single chlorine atom to the melleolide backbone, resulting in a 6'-chloromelleolide product (By similarity).
  Evidence for the pathway: curator inference
Member: Cytochrome P450 monooxygenase ARMGADRAFT_1018420, gene ARMGADRAFT_1018420, UniProt A0A2H3CZX2, EC 1.-.-.-
  Cofactors: heme
  Location: Membrane; Single-pass membrane protein
  Function: Cytochrome P450 monooxygenase, part of the gene cluster that mediates the biosynthesis of melleolides, a range of antifungal and phytotoxic polyketide derivatives composed of an orsellinic acid (OA) moiety esterified to various sesquiterpene alcohols (Probable). The first step in melleolides biosynthesis is performed by the delta(6)-protoilludene synthase PRO1 which catalyzes the cyclization of farnesyl diphosphate to protoilludene (PubMed:21148562). The orsellinic acid synthase armB produces OA by condensing acetyl-CoA with 3 malonyl-CoA units in a three-round chain elongation reaction folowed by a C2-C7 ring closure (By similarity). ArmB further catalyzes the trans-esterification of OA to the various sesquiterpene alcohols resulting from the hydroxylation of protoilludene (By similarity). The melleolides cluster also includes 5 cytochrome P450 monooxygenases, 4 NAD(+)-dependent oxidoreductases, one flavin-dependent oxidoreductase, and one O-methyltransferase (By similarity). The cytochrome P450 monooxygenases may be involved in protoilludene hydroxylation to elaborate melleolides with multiple alcohol groups, such as melleolide D, which carries alcohol functionalities at C-4, C-5, C-10, and C-13 (By similarity). The role of the NAD(+)-dependent enzymes remains unknown (By similarity). Numerous melleolides, including arnamial, show 5'-O-methylation of the aromatic moiety which may be catalyzed by the methyltransferase encoded in the cluster (By similarity). The flavin-dependent oxidoreductase might represent the dehydrogenase yielding the aldehyde in position 1 of arnamial and other melleolides (By similarity). Finally, several halogenase localized outside of the cluster, are able to catalyze the transfer of a single chlorine atom to the melleolide backbone, resulting in a 6'-chloromelleolide product (By similarity).
  Evidence for the pathway: curator inference
Member: Short-chain dehydrogenase/reductase ARMGADRAFT_1018421, gene ARMGADRAFT_1018421, UniProt A0A2H3D8Y2, EC 1.1.1.-
  Function: Short-chain dehydrogenase/reductase, part of the gene cluster that mediates the biosynthesis of melleolides, a range of antifungal and phytotoxic polyketide derivatives composed of an orsellinic acid (OA) moiety esterified to various sesquiterpene alcohols (Probable). The first step in melleolides biosynthesis is performed by the delta(6)-protoilludene synthase PRO1 which catalyzes the cyclization of farnesyl diphosphate to protoilludene (PubMed:21148562). The orsellinic acid synthase armB produces OA by condensing acetyl-CoA with 3 malonyl-CoA units in a three-round chain elongation reaction folowed by a C2-C7 ring closure (By similarity). ArmB further catalyzes the trans-esterification of OA to the various sesquiterpene alcohols resulting from the hydroxylation of protoilludene (By similarity). The melleolides cluster also includes 5 cytochrome P450 monooxygenases, 4 NAD(+)-dependent oxidoreductases, one flavin-dependent oxidoreductase, and one O-methyltransferase (By similarity). The cytochrome P450 monooxygenases may be involved in protoilludene hydroxylation to elaborate melleolides with multiple alcohol groups, such as melleolide D, which carries alcohol functionalities at C-4, C-5, C-10, and C-13 (By similarity). The role of the NAD(+)-dependent enzymes remains unknown (By similarity). Numerous melleolides, including arnamial, show 5'-O-methylation of the aromatic moiety which may be catalyzed by the methyltransferase encoded in the cluster (By similarity). The flavin-dependent oxidoreductase might represent the dehydrogenase yielding the aldehyde in position 1 of arnamial and other melleolides (By similarity). Finally, several halogenase localized outside of the cluster, are able to catalyze the transfer of a single chlorine atom to the melleolide backbone, resulting in a 6'-chloromelleolide product (By similarity).
  Evidence for the pathway: curator inference
Member: Dehydrogenase ARMGADRAFT_1018426, gene ARMGADRAFT_1018426, UniProt A0A2H3D1U1, EC 1.1.1.-
  Cofactors: FAD
  Function: Dehydrogenase, part of the gene cluster that mediates the biosynthesis of melleolides, a range of antifungal and phytotoxic polyketide derivatives composed of an orsellinic acid (OA) moiety esterified to various sesquiterpene alcohols (Probable). The first step in melleolides biosynthesis is performed by the delta(6)-protoilludene synthase PRO1 which catalyzes the cyclization of farnesyl diphosphate to protoilludene (PubMed:21148562). The orsellinic acid synthase armB produces OA by condensing acetyl-CoA with 3 malonyl-CoA units in a three-round chain elongation reaction folowed by a C2-C7 ring closure (By similarity). ArmB further catalyzes the trans-esterification of OA to the various sesquiterpene alcohols resulting from the hydroxylation of protoilludene (By similarity). The melleolides cluster also includes 5 cytochrome P450 monooxygenases, 4 NAD(+)-dependent oxidoreductases, one flavin-dependent oxidoreductase, and one O-methyltransferase (By similarity). The cytochrome P450 monooxygenases may be involved in protoilludene hydroxylation to elaborate melleolides with multiple alcohol groups, such as melleolide D, which carries alcohol functionalities at C-4, C-5, C-10, and C-13 (By similarity). The role of the NAD(+)-dependent enzymes remains unknown (By similarity). Numerous melleolides, including arnamial, show 5'-O-methylation of the aromatic moiety which may be catalyzed by the methyltransferase encoded in the cluster (By similarity). The flavin-dependent oxidoreductase might represent the dehydrogenase yielding the aldehyde in position 1 of arnamial and other melleolides (By similarity). Finally, several halogenase localized outside of the cluster, are able to catalyze the transfer of a single chlorine atom to the melleolide backbone, resulting in a 6'-chloromelleolide product (By similarity).
  Evidence for the pathway: curator inference
Member: Short-chain dehydrogenase/reductase ARMGADRAFT_1018437, gene ARMGADRAFT_1018437, UniProt A0A2H3D905, EC 1.1.1.-
  Function: Short-chain dehydrogenase/reductase, part of the gene cluster that mediates the biosynthesis of melleolides, a range of antifungal and phytotoxic polyketide derivatives composed of an orsellinic acid (OA) moiety esterified to various sesquiterpene alcohols (Probable). The first step in melleolides biosynthesis is performed by the delta(6)-protoilludene synthase PRO1 which catalyzes the cyclization of farnesyl diphosphate to protoilludene (PubMed:21148562). The orsellinic acid synthase armB produces OA by condensing acetyl-CoA with 3 malonyl-CoA units in a three-round chain elongation reaction folowed by a C2-C7 ring closure (By similarity). ArmB further catalyzes the trans-esterification of OA to the various sesquiterpene alcohols resulting from the hydroxylation of protoilludene (By similarity). The melleolides cluster also includes 5 cytochrome P450 monooxygenases, 4 NAD(+)-dependent oxidoreductases, one flavin-dependent oxidoreductase, and one O-methyltransferase (By similarity). The cytochrome P450 monooxygenases may be involved in protoilludene hydroxylation to elaborate melleolides with multiple alcohol groups, such as melleolide D, which carries alcohol functionalities at C-4, C-5, C-10, and C-13 (By similarity). The role of the NAD(+)-dependent enzymes remains unknown (By similarity). Numerous melleolides, including arnamial, show 5'-O-methylation of the aromatic moiety which may be catalyzed by the methyltransferase encoded in the cluster (By similarity). The flavin-dependent oxidoreductase might represent the dehydrogenase yielding the aldehyde in position 1 of arnamial and other melleolides (By similarity). Finally, several halogenase localized outside of the cluster, are able to catalyze the transfer of a single chlorine atom to the melleolide backbone, resulting in a 6'-chloromelleolide product (By similarity).
  Evidence for the pathway: curator inference
Member: Short-chain dehydrogenase/reductase ARMGADRAFT_1048226, gene ARMGADRAFT_1048226, UniProt A0A2H3CNT9, EC 1.1.1.-
  Function: Short-chain dehydrogenase/reductase, part of the gene cluster that mediates the biosynthesis of melleolides, a range of antifungal and phytotoxic polyketide derivatives composed of an orsellinic acid (OA) moiety esterified to various sesquiterpene alcohols (Probable). The first step in melleolides biosynthesis is performed by the delta(6)-protoilludene synthase PRO1 which catalyzes the cyclization of farnesyl diphosphate to protoilludene (PubMed:21148562). The orsellinic acid synthase armB produces OA by condensing acetyl-CoA with 3 malonyl-CoA units in a three-round chain elongation reaction folowed by a C2-C7 ring closure (By similarity). ArmB further catalyzes the trans-esterification of OA to the various sesquiterpene alcohols resulting from the hydroxylation of protoilludene (By similarity). The melleolides cluster also includes 5 cytochrome P450 monooxygenases, 4 NAD(+)-dependent oxidoreductases, one flavin-dependent oxidoreductase, and one O-methyltransferase (By similarity). The cytochrome P450 monooxygenases may be involved in protoilludene hydroxylation to elaborate melleolides with multiple alcohol groups, such as melleolide D, which carries alcohol functionalities at C-4, C-5, C-10, and C-13 (By similarity). The role of the NAD(+)-dependent enzymes remains unknown (By similarity). Numerous melleolides, including arnamial, show 5'-O-methylation of the aromatic moiety which may be catalyzed by the methyltransferase encoded in the cluster (By similarity). The flavin-dependent oxidoreductase might represent the dehydrogenase yielding the aldehyde in position 1 of arnamial and other melleolides (By similarity). Finally, several halogenase localized outside of the cluster, are able to catalyze the transfer of a single chlorine atom to the melleolide backbone, resulting in a 6'-chloromelleolide product (By similarity).
  Evidence for the pathway: curator inference
Member: O-methyltransferase ARMGADRAFT_1088206, gene ARMGADRAFT_1088206, UniProt A0A2H3CSB7, EC 2.1.1.-
  Function: O-methyltransferase, part of the gene cluster that mediates the biosynthesis of melleolides, a range of antifungal and phytotoxic polyketide derivatives composed of an orsellinic acid (OA) moiety esterified to various sesquiterpene alcohols (Probable). The first step in melleolides biosynthesis is performed by the delta(6)-protoilludene synthase PRO1 which catalyzes the cyclization of farnesyl diphosphate to protoilludene (PubMed:21148562). The orsellinic acid synthase armB produces OA by condensing acetyl-CoA with 3 malonyl-CoA units in a three-round chain elongation reaction folowed by a C2-C7 ring closure (By similarity). ArmB further catalyzes the trans-esterification of OA to the various sesquiterpene alcohols resulting from the hydroxylation of protoilludene (By similarity). The melleolides cluster also includes 5 cytochrome P450 monooxygenases, 4 NAD(+)-dependent oxidoreductases, one flavin-dependent oxidoreductase, and one O-methyltransferase (By similarity). The cytochrome P450 monooxygenases may be involved in protoilludene hydroxylation to elaborate melleolides with multiple alcohol groups, such as melleolide D, which carries alcohol functionalities at C-4, C-5, C-10, and C-13 (By similarity). The role of the NAD(+)-dependent enzymes remains unknown (By similarity). Numerous melleolides, including arnamial, show 5'-O-methylation of the aromatic moiety which may be catalyzed by the methyltransferase encoded in the cluster (By similarity). The flavin-dependent oxidoreductase might represent the dehydrogenase yielding the aldehyde in position 1 of arnamial and other melleolides (By similarity). Finally, several halogenase localized outside of the cluster, are able to catalyze the transfer of a single chlorine atom to the melleolide backbone, resulting in a 6'-chloromelleolide product (By similarity).
  Evidence for the pathway: curator inference
Member: Short-chain dehydrogenase/reductase ARMGADRAFT_1169971, gene ARMGADRAFT_1169971, UniProt A0A2H3CZZ2, EC 1.1.1.-
  Location: Membrane; Multi-pass membrane protein
  Function: Short-chain dehydrogenase/reductase, part of the gene cluster that mediates the biosynthesis of melleolides, a range of antifungal and phytotoxic polyketide derivatives composed of an orsellinic acid (OA) moiety esterified to various sesquiterpene alcohols (Probable). The first step in melleolides biosynthesis is performed by the delta(6)-protoilludene synthase PRO1 which catalyzes the cyclization of farnesyl diphosphate to protoilludene (PubMed:21148562). The orsellinic acid synthase armB produces OA by condensing acetyl-CoA with 3 malonyl-CoA units in a three-round chain elongation reaction folowed by a C2-C7 ring closure (By similarity). ArmB further catalyzes the trans-esterification of OA to the various sesquiterpene alcohols resulting from the hydroxylation of protoilludene (By similarity). The melleolides cluster also includes 5 cytochrome P450 monooxygenases, 4 NAD(+)-dependent oxidoreductases, one flavin-dependent oxidoreductase, and one O-methyltransferase (By similarity). The cytochrome P450 monooxygenases may be involved in protoilludene hydroxylation to elaborate melleolides with multiple alcohol groups, such as melleolide D, which carries alcohol functionalities at C-4, C-5, C-10, and C-13 (By similarity). The role of the NAD(+)-dependent enzymes remains unknown (By similarity). Numerous melleolides, including arnamial, show 5'-O-methylation of the aromatic moiety which may be catalyzed by the methyltransferase encoded in the cluster (By similarity). The flavin-dependent oxidoreductase might represent the dehydrogenase yielding the aldehyde in position 1 of arnamial and other melleolides (By similarity). Finally, several halogenase localized outside of the cluster, are able to catalyze the transfer of a single chlorine atom to the melleolide backbone, resulting in a 6'-chloromelleolide product (By similarity).
  Evidence for the pathway: curator inference
Member: Cytochrome P450 monooxygenase ARMGADRAFT_974139, gene ARMGADRAFT_974139, UniProt A0A2H3CNY6, EC 1.-.-.-
  Cofactors: heme
  Location: Membrane; Single-pass membrane protein
  Function: Cytochrome P450 monooxygenase, part of the gene cluster that mediates the biosynthesis of melleolides, a range of antifungal and phytotoxic polyketide derivatives composed of an orsellinic acid (OA) moiety esterified to various sesquiterpene alcohols (Probable). The first step in melleolides biosynthesis is performed by the delta(6)-protoilludene synthase PRO1 which catalyzes the cyclization of farnesyl diphosphate to protoilludene (PubMed:21148562). The orsellinic acid synthase armB produces OA by condensing acetyl-CoA with 3 malonyl-CoA units in a three-round chain elongation reaction folowed by a C2-C7 ring closure (By similarity). ArmB further catalyzes the trans-esterification of OA to the various sesquiterpene alcohols resulting from the hydroxylation of protoilludene (By similarity). The melleolides cluster also includes 5 cytochrome P450 monooxygenases, 4 NAD(+)-dependent oxidoreductases, one flavin-dependent oxidoreductase, and one O-methyltransferase (By similarity). The cytochrome P450 monooxygenases may be involved in protoilludene hydroxylation to elaborate melleolides with multiple alcohol groups, such as melleolide D, which carries alcohol functionalities at C-4, C-5, C-10, and C-13 (By similarity). The role of the NAD(+)-dependent enzymes remains unknown (By similarity). Numerous melleolides, including arnamial, show 5'-O-methylation of the aromatic moiety which may be catalyzed by the methyltransferase encoded in the cluster (By similarity). The flavin-dependent oxidoreductase might represent the dehydrogenase yielding the aldehyde in position 1 of arnamial and other melleolides (By similarity). Finally, several halogenase localized outside of the cluster, are able to catalyze the transfer of a single chlorine atom to the melleolide backbone, resulting in a 6'-chloromelleolide product (By similarity).
  Evidence for the pathway: curator inference
Member: Delta(6)-protoilludene synthase, gene PRO1, UniProt P0DL13, EC 4.2.3.135
  (2E,6E)-farnesyl diphosphate = Delta(6)-protoilludene + diphosphate [RHEA:34695] PMID:21148562
  Cofactors: Mg(2+)
  Evidence for the pathway: experimental (PMID:21148562)
Member: Orsellinic acid synthase armB, gene armB, UniProt A0A2H3CTK0, EC 2.3.1.-
  Function: Non-reducing polyketide synthase, part of the gene cluster that mediates the biosynthesis of melleolides, a range of antifungal and phytotoxic polyketide derivatives composed of an orsellinic acid (OA) moiety esterified to various sesquiterpene alcohols (By similarity). The first step in melleolides biosynthesis is performed by the delta(6)-protoilludene synthase PRO1 which catalyzes the cyclization of farnesyl diphosphate to protoilludene (PubMed:21148562). The orsellinic acid synthase armB produces OA by condensing acetyl-CoA with 3 malonyl-CoA units in a three-round chain elongation reaction folowed by a C2-C7 ring closure (By similarity). ArmB further catalyzes the trans-esterification of OA to the various sesquiterpene alcohols resulting from the hydroxylation of protoilludene (By similarity). The melleolides cluster also includes 5 cytochrome P450 monooxygenases, 4 NAD(+)-dependent oxidoreductases, one flavin-dependent oxidoreductase, and one O-methyltransferase (By similarity). The cytochrome P450 monooxygenases may be involved in protoilludene hydroxylation to elaborate melleolides with multiple alcohol groups, such as melleolide D, which carries alcohol functionalities at C-4, C-5, C-10, and C-13 (By similarity). The role of the NAD(+)-dependent enzymes remains unknown (By similarity). Numerous melleolides, including arnamial, show 5'-O-methylation of the aromatic moiety which may be catalyzed by the methyltransferase encoded in the cluster (By similarity). The flavin-dependent oxidoreductase might represent the dehydrogenase yielding the aldehyde in position 1 of arnamial and other melleolides (By similarity). Finally, several halogenase localized outside of the cluster (armH1 to armH5), are able to catalyze the transfer of a single chlorine atom to the melleolide backbone, resulting in a 6'-chloromelleolide product (By similarity).
  Evidence for the pathway: by similarity
